# Oviduct
Organism: Homo sapiens
Source: UniProt tissue, tissue

Members (7):
- AGR3, CFTR, FOXJ1, OVGP1, PAEP, SLC50A1, SPAG17